# two-component system, NarL family, secretion system response regulator SalR
KEGG ortholog K14989
Symbol: salR

Pathways
Two-component system (map02020)

Functional classification
KEGG Orthology (KO) > Brite Hierarchies > Protein families: signaling and cellular processes > Two-component system
Two-component system > NarL family > SalK-SalR

Cross-references
COG: COG2197
GO: 0000156

References
Li M et al. SalK/SalR, a two-component signal transduction system, is essential for full virulence of highly invasive Streptococcus suis serotype 2. PLoS One 3:e2080 (2008) doi:10.1371/journal.pone.0002080
Feng Y et al. Uncovering newly emerging variants of Streptococcus suis, an important zoonotic agent. Trends Microbiol 18:124-31 (2010) doi:10.1016/j.tim.2009.12.003
